GlcNAc-PP-C50 (cpd24377) in ModelSEED biochemistry

formula C58H95NO12P2, charge -2, mass 1061.0; SMILES CC(=O)N[C@H]1[C@@H](OP(=O)([O-])OP(=O)([O-])OC/C=C(/C)CC/C=C(/C)CC/C=C(/C)CC/C=C(/C)CC/C=C(/C)CC/C=C(/C)CC/C=C(/C)CC/C=C(/C)CC/C=C(\C)CCC=C(C)C)O[C@H](CO)[C@@H](O)[C@@H]1O; InChIKey QZCSSLRFYDKWIR-BYWHINGUSA-L

Synonyms: 2-acetamido-1-O-{[({[(2Z,6Z,10Z,14Z,18Z,22Z,26Z,30Z,34E)-3,7,11,15,19,23,27,31,35,39-decamethyltetraconta-2,6,10,14,18,22,26,30,34,38-decaen-1-yl]oxy}phosphinato)oxy]phosphinato}-2-deoxy-alpha-D-glucopyranose; N-acetyl-D-glucosaminyldiphospho-decaprenol; N-acetyl-D-glucosaminyldiphosphodecaprenol; N-acetyl-glucosaminyl-pyrophosphoryldecaprenol; GlcNAc-pyrophosphoryldecaprenol; N-acetyl-alpha-D-glucosaminyl-1-diphospho-trans,octa-cis-decaprenol; N-acetyl-alpha-D-glucosaminyl-1-diphospho-trans,octacis-decaprenol(2-); N-acetyl-alpha-D-glucosaminyl-diphospho-trans,octacis-decaprenol

MetaCyc CPD-2209; ChEBI 65080

Formed in:
- UDP-N-acetylglucosamine + Decaprenol phosphate <=> UMP + GlcNAc-PP-C50 (rxn24150, EC 2.4.1.-, 2.7.8.35)
Consumed in:
- dTDP-rhamnose + GlcNAc-PP-C50 <=> H+ + dTDP + Rha-GlcNAc-P-P-C50 (rxn21371, EC 2.4.1.-, 2.4.1.289)